Pathogenic Escherichia coli
KEGG network variation map nt06180, Homo sapiens
Category: Disease view; Bacterial infection

Members:
TNF-JNK signaling pathway (N00446): TNF -> TNFRSF1A -> (RIPK1+TRADD+TRAF2/5) -> (TAK1+TAB1/2) -> MKK4/7 -> JNK -> AP1
Escherichia NleD to TNF-JNK signaling pathway (N00930): NleD -| JNK
TNF-p38 signaling pathway (N00444): TNF -> TNFRSF1A -> (RIPK1+TRADD+TRAF2/5) -> (TAK1+TAB1/2) -> MKK3/6 -> MAPK14 -> MSK1/2 -> CREB
Escherichia NleD to TNF-p38 signaling pathway (N00931): NleD -| MAPK14
TNF-NFKB signaling pathway (N00151): TNF -> TNFRSF1A -> (RIPK1+TRADD+TRAF2/5) -> (TAB1/2/3+TAK1) -> IKK -> NFKBIA -> NFKB
Escherichia NleB to TNF-NFKB signaling pathway (N00928): NleB -| GAPDH -> (RIPK1+TRAF2)
Escherichia/Shigella NleE/OspZ to TNF-NFKB signaling pathway (N00927): NleE -| (TAB2/3)
Escherichia NleH1 to TNF-NFKB signaling pathway (N00932): NleH1 -| RPS3 -> NFKB
Escherichia NleC to TNF-NFKB signaling pathway (N00929): NleC -| RELA
TLR2/4-MAPK signaling pathway (N00438): (TLR2,TLR4) -> (TIRAP+MYD88) -> (IRAK4+IRAK1) -> (TRAF6+TAK1+TAB2) -> (MEK,MKK3/6,MKK4/7) -> (ERK,p38,JNK) -> AP1
Escherichia Tir to TLR2/4-MAPK signaling pathway (N00926): Tir -> SHP1/2 -| (TRAF6+TAK1+TAB2)
NLRP3 inflammasome signaling pathway (N00742): (NLRP3+PYCARD) -> CASP1 -> (IL1B,IL18,IL33)
Escherichia NleA to NLRP3 inflammasome signaling pathway (N00933): NleA -| (NLRP3+PYCARD)
Non-canonical inflammasome signaling pathway (N00934): LPS -> CASP4/5 -> (NLRP3+PYCARD+CASP1) -> (IL1B,IL18)
Escherichia NleF to non-canonical inflammasome signaling pathway (N00935): NleF -| CASP4
Tight junction-Actin signaling pathway (N01287): (OCLN,CLDN) == TJP1 == CTTN == ARP2/3 == (ACTB,ACTG1)
Escherichia EspF to Tight junction-Actin signaling pathway (N01288): EspF -| TJP1
LPA-GNA12/13-RhoA signaling pathway (N01097): LPA -> LPAR -> GNA12/13 -> (ARHGEF12,ARHGEF1,ARHGEF11) -> RHOA -> ROCK1/2
Escherichia EspH to LPA-GNA12/13-RhoA signaling pathway (N01088): EspH -| (ARHGEF12,ARHGEF1)
Escherichia Map to LPA-GNA12/13-RhoA signaling pathway (N01095): Map -> NHERF1 -> EZR -> RHOA -> ROCK1/2
Escherichia EspM to LPA-GNA12/13-Rho signaling pathway (N01089): EspM -> RHOA -> ROCK1/2
Microtubule-RHOA signaling pathway (N01285): (TUBA+TUBB) -| ARHGEF2 -> RHOA -> ROCK1/2
Escherichia EspG to Microtubule-RHOA signaling pathway (N01286): (EspG,EspG2) -| (TUBA+TUBB)
ITGA/B-FAK-RAC signaling pathway (N01068): FN1 -> (ITGA+ITGB) -> (SRC,PTK2) -> (PXN,CRK+BCAR1) -> (DOCK1+ELMO1) -> RAC
Escherichia EspT to RAC signaling pathway (N01086): EspT -> RAC1 -> (WASF2+ABI1) -> ARP2/3 -> (ACTB,ACTG1)
Escherichia EspW to RAC signaling pathway (N01087): EspW -> RAC1
IGG-FCGR-RAC signaling pathway (N01090): IGG -> FCGR -> CRK -> DOCK1 -> RAC
Escherichia EspJ to IGG-FCGR-RAC signaling pathway (N01091): EspJ -| SRC -> FCGR
ITGA/B-FAK-CDC42 signaling pathway (N01070): FN1 -> (ITGA+ITGB) -> (SRC,PTK2) -> PXN -> (GIT2+ARHGEF7) -> CDC42
Escherichia Map to CDC42 signaling pathway (N01096): Map -> CDC42 -> WASL -> ARP2/3 -> (ACTB,ACTG1)
ARNO-ARF-ACTB_G signaling pathway (N01066): ARNO -> ARF6 -> ARF1 -> (WASF+ABI1+HSPC300+CYFIP+NCKAP1) -> ARP2/3 -> (ACTB,ACTG1)
Escherichia EspG to ARNO-ARF-ACTB/G signaling pathway (N01084): (EspG,EspG2) -| ARF6
Escherichia EspG to ARNO-ARF-ACTB/G signaling pathway (N01085): (EspG,EspG2) -| ARF1
EGF-EGFR-Actin signaling pathway (N01078): EGF -> EGFR -> SRC -> CTTN -> NCK -> (WASL+WIPF) -> ARP2/3 -> (ACTB,ACTG1)
Escherichia Eae/Tir to Actin signaling pathway (N01092): Eae -> Tir -> NCK -> (WASL+WIPF) -> ARP2/3 -> (ACTB,ACTG1)
Escherichia EspJ/Tir to Actin signaling pathway (N01093): EspJ -| (FYN,ABL) -> Tir -> NCK
Escherichia Eae/Tir/TccP to Actin signaling pathway (N01094): Eae -> Tir -> (IRTKS,IRSp53) -> TccP -> WASL -> ARP2/3 -> (ACTB,ACTG1)
COPI vesicle formation (N01293): GBF1 -> ARF1 == (KDELR+TMED2+TMED10) == (COPI+TMED4/9+TMED1/3/5/6/7)
Escherichia NleF to COPI vesicle formation (N01294): NleF -| TMED10
COPII vesicle formation (N01289): SEC12 -> SAR1 == (SEC23+SEC24) == (SEC13+SEC31)
Escherichia NleA to COPII vesicle formation (N01290): NleA -| SEC24
TRAPPI-RAB1 signaling pathway (N01291): TRAPPI -> RAB1
Escherichia EspG to RAB1 signaling pathway (N01292): (EspG,EspG2) -| RAB1

Diseases:
Enterohemorrhagic Escherichia coli (EHEC) infection (H00277)
Enteropathogenic Escherichia coli (EPEC) infection (H00278)

Cross-references:
PATH: hsa05130
